Reaction: ent-kaur-16-ene,[reduced NADPH---hemoprotein reductase]:oxygen oxidoreductase (hydroxylating)
KEGG reaction R06293

Equation
Kaur-16-en-18-al + [Reduced NADPH---hemoprotein reductase] + Oxygen <=> Kaur-16-en-18-oic acid + [Oxidized NADPH---hemoprotein reductase] + H2O

Compounds
- H2O (C00001, H2O)
- Oxygen (C00007, O2)
- [Reduced NADPH---hemoprotein reductase] (C03024)
- [Oxidized NADPH---hemoprotein reductase] (C03161)
- Kaur-16-en-18-al (C11873, C20H30O)
- Kaur-16-en-18-oic acid (C11874, C20H30O2)

Substrate-product pairs
- Kaur-16-en-18-al / Kaur-16-en-18-oic acid (RC01563)

Pathways
- Diterpenoid biosynthesis (map00904)
- Metabolic pathways (map01100)
- Biosynthesis of secondary metabolites (map01110)

Modules
- Gibberellin A12 biosynthesis, plants, GAPP => GA12 (M00927)
- Gibberellin A1 biosynthesis, GGPP => GA1 (M00929)

Enzymes
- ent-kaurene monooxygenase (EC 1.14.14.86)

Orthologs
- ent-kaurene oxidase (GA3, CYP701, K04122): Arabidopsis GA3
- ent-kaurene oxidase (CYP503, K21292)

Comment
- the last step of three-step reaction (see R10066, R06291+R06292+R06293)

Cross-references
- RHEA: 10931
